Pathway figure: RIPK3 promotes cell death and NLRP3 inflammasome activation in the absence of MLKL
Paper: RIPK3 promotes cell death and NLRP3 inflammasome activation in the absence of MLKL. Kate E. Lawlor, et al. Nat Commun. 2015 Feb 18;6:6282. PMC4346630, F10
Candidate Homo sapiens genes, from OCR of the figure and alias matching: XIAP, TNF, TLR4, RIPK1, RIPK3, MYD88, TRAF2, TRIR, TRADD, IL1B, FADD, MLKL, NLRP3, CASP1

Caption: (a) When IAPs are present, TNFR1 or TLR–TRIF signalling results in IAP-mediated ubiquitylation of RIPK1 or RIPK3, respectively, to propagate pro-survival signals and gene induction. (b) If IAPs are inactivated but caspase-8 is present (left panel), LPS stimulation induces the ripoptosome platform to activate caspase-8 (ubiquitylated). Caspase-8 can (i) trigger apoptosis, (ii) cleave pro-IL-1β directly into its mature form or (iii) promote NLRP3-associated caspase-1 activation, by a mechanism yet to be defined. Alternatively, if both IAPs and caspase-8 are inactive (right panel), LPS induces the formation of the RIPK3–MLKL necrosome that, in addition to causing necroptotic cell death, activates the NLRP3 inflammasome. This necroptotic pathway is associated with RIPK3 and MLKL ubiquitylation, which may control RIPK3/MLKL signalling and/or stability. (c) Genetic loss or inhibition of cIAPs alone or XIAP and cIAPs in myeloid cells cause differential effects on cell death, cytokine production and haematopoiesis leading to spontaneous arthritis. Loss of all three IAPs leads to spontaneous systemic inflammatory disease, featuring mild joint inflammation. Disease is associated with increased cytokine release, including IL-1β and TNF, as well as apoptotic and necroptotic cell death and the accumulation of innate inflammatory cells. In contrast, loss of cIAP1/2 causes severe arthritis that is associated specifically with enhanced TNF levels and only modest effects on haematopoiesis.
